Candidate Homo sapiens genes, from OCR of the figure and alias matching: F2, COCH, TAM

Caption: Proposed biosynthetic pathway of Tcm PKS and a comparison of hypothetical intermediates for two possible folding pathways. (A) The pathway to Tcm C (1), RM80 (4), RM80b (5), SEK15 (6), and SEK15b (7). (B) Expansion of the pathway to Tcm F2≈ACP detailing the proposed role of Tcm ARO/CYC in chain folding and the regiospecific cyclization/aromatization of the first two rings. (C) Possible alternate folding pattern of the linear decaketide intermediate results in first-ring cyclization between C7 and C12 and second-ring cyclization between C5 and C14.
Paper: Crystal structure and functional analysis of tetracenomycin ARO/CYC: Implications for cyclization specificity of aromatic polyketides. Brian Douglas Ames, et al. Proc Natl Acad Sci U S A. 2008 Apr 8;105(14):5349-5354. PMC2291100, F1
Pathway figure: Proposed biosynthetic pathway of Tcm PKS and a comparison of hypothetical intermediates for two possible folding pathways
